A glycan

## Properties
* Mass: 545.5
* Composition: (Gal)1 (GlcNAc)1 (Man)1

The glycan described above: (Gal)1 (GlcNAc)1 (Man)1
KEGG glycan G09013

## Cross-references
* CCSD
* GlyTouCan: G52868BZ
* JCGGDB: JCGG-STR014417
